Relations of Homo sapiens TMEM114 in Comparative Toxicogenomics Database, through Pathway Commons

TMEM114 is affected by aflatoxin B1 [PMID 30157460]; benzo[a]pyrene [PMID 27901495]; ethylparaben [PMID 37690743]; malathion [PMID 37047231]; temozolomide [PMID 31758290].